Cry1-Per1 complex
Organism: Mus musculus
Complex Portal accession: CPX-3216
Assembly: Heterodimer

Gradually accumulates in the nucleus to negatively regulate CLOCK-BMAL (CPX-3225, CPX-3228) -dependent transactivation of genes in a delayed negative feedback mechanism which generates circadian rhythms. Phosphorylation of PER1 by CSNK1D/CSNK1E (Q9DC28/Q9JMK2) effects stability and nuclear localisation of the complex. Phosphorylation of CRY1 Ser-71 stimulates the direct binding of FBXL3 (Q8C4V4), targeting it for ubiquitin-mediated degradation.

Properties: May bind FAD and zinc (see CRY1-PER2 complex, CPX-3209).

Gene Ontology: Cry-Per complex (GO:1990512); circadian regulation of gene expression (GO:0032922); negative regulation of transcription, DNA-templated (GO:0045892); negative regulation of circadian rhythm (GO:0042754)

Components:
Per1 (Period circadian protein homolog 1, UniProt O35973), 1 copy
Cry1 (Cryptochrome-1, UniProt P97784), 1 copy

Evidence: biological system reconstruction evidence based on paralogy evidence used in manual assertion (ECO:0005546)
References: PMID 23887727